blaI regulon
Mycobacterium tuberculosis H37Rv, CoryneRegNet 7

Regulator gene: Rv1846c, transcriptional repressor BlaI

Repressed targets (4):
- hemL (Rv0524), glutamate-1-semialdehyde 2,1-aminomutase: site TCAACTACAGGGTGTAAGA, experimental (Minch et al. 2015), PMID 25581030
- ctaB (Rv1451), protoheme IX farnesyltransferase: site CTACCATCGTGCGTAGTAG, experimental (Minch et al. 2015), PMID 25581030
- Rv1456c, antibiotic ABC transporter permease: site ACTACAGCGTGTAGT and ACTACAGCGTGTAGT, experimental (Minch et al. 2015), PMID 25581030
- sigC (Rv2069), ECF RNA polymerase sigma factor SigC: experimental (Minch et al. 2015), PMID 25581030
